Reaction: Acetyl-CoA + 2-Phenylethylamine <-> Coenzyme A + N-Acetylphenylethylamine (SABIO-RK)

Homo sapiens: aralkylamine N-acetyltransferase (EC 2.3.1.87), AANAT (Q16613). Source: cAmp regulation of arylalkylamine N-acetyltransferase (AANAT, EC 2.3.1.87): a new cell line (1E7) provides evidence of intracellular AANAT activation (PMID 11313340).
  - 2-Phenylethylamine + Acetyl-CoA => N-Acetylphenylethylamine + Coenzyme A; rate law Michaelis-Menten; recombinant; pH 6.8, 30 °C; concentration(2-Phenylethylamine) 4e-05 to 0.02 M, concentration(Acetyl-CoA) 0.001 M, Km(2-Phenylethylamine) 0.00031 ± 3e-05 M
  - 2-Phenylethylamine + Acetyl-CoA => N-Acetylphenylethylamine + Coenzyme A; rate law Michaelis-Menten; recombinant; pH 6.8, 30 °C; concentration(Acetyl-CoA) 0.001 M, concentration(2-Phenylethylamine) 4e-05 to 0.02 M, Km(2-Phenylethylamine) 0.00055 ± 9e-05 M
Ovis aries: aralkylamine N-acetyltransferase (EC 2.3.1.87), AANAT (Q29495). Source: cAmp regulation of arylalkylamine N-acetyltransferase (AANAT, EC 2.3.1.87): a new cell line (1E7) provides evidence of intracellular AANAT activation (PMID 11313340).
  - 2-Phenylethylamine + Acetyl-CoA => Coenzyme A + N-Acetylphenylethylamine; tissue pineal gland; rate law Michaelis-Menten; recombinant; pH 6.8, 30 °C; concentration(Acetyl-CoA) 0.001 M, Km(2-Phenylethylamine) 0.0034 ± 0.0003 M, concentration(2-Phenylethylamine) 4e-05 to 0.02 M
Ovis aries: aralkylamine N-acetyltransferase (EC 2.3.1.87), AANAT (Q29495). Source: Arylamine N-acetyltransferase and arylalkylamine N-acetyltransferase in the mammalian pineal gland (PMID 6469990).
  - Acetyl-CoA + 2-Phenylethylamine => N-Acetylphenylethylamine + Coenzyme A; tissue pineal gland; pH 6.8, 37 °C; Km(2-Phenylethylamine) 0.00043 ± 5.59e-05 M, concentration(Acetyl-CoA) 0.001 M, Vmax 6.683e-08 ± 6.015e-09 mol s^-1 g^-1
Rattus norvegicus: aralkylamine N-acetyltransferase (EC 2.3.1.87), Aanat (Q64666). Source: Arylamine N-acetyltransferase and arylalkylamine N-acetyltransferase in the mammalian pineal gland (PMID 6469990).
  - Acetyl-CoA + 2-Phenylethylamine => N-Acetylphenylethylamine + Coenzyme A; tissue pineal gland; pH 6.8, 37 °C; concentration(Acetyl-CoA) 0.001 M, Vmax 1.188e-07 ± 9.15e-09 mol s^-1 g^-1, Km(2-Phenylethylamine) 0.022 ± 0.001914 M